MNXR206761: reaction in the MetaNetX namespace

Reaction: 5 H(+) (MNXM1) + 16E-18-oxo-18-CoA-dinor-LTE4 (MNXM734378) = CoA-18-COOH-15E-dinor-LTE4 (MNXM736781)
Mass and charge balanced.

The same reaction in each source database:
- VMH RE3582X: CoA-18-COOH-15E-dinor-LTE4 => 16E-18-oxo-18-CoA-dinor-LTE4
